Sulfatase oxidation in Mus musculus (Mouse)

Class: Protein modification

Member: Formylglycine-generating enzyme, gene Sumf1, UniProt Q8R0F3, EC 1.8.3.7
  L-cysteinyl-[sulfatase] + 2 a thiol + O2 = an organic disulfide + 3-oxo-L-alanyl-[sulfatase] + hydrogen sulfide + H2O + H(+) [RHEA:51152]
  Cofactors: Cu(2+)
  Location: Endoplasmic reticulum lumen
  Function: Oxidase that catalyzes the conversion of cysteine to 3-oxoalanine on target proteins, using molecular oxygen and an unidentified reducing agent. 3-oxoalanine modification, which is also named formylglycine (fGly), occurs in the maturation of arylsulfatases and some alkaline phosphatases that use the hydrated form of 3-oxoalanine as a catalytic nucleophile. Known substrates include GALNS, ARSA, STS and ARSE.
  Evidence for the pathway: by similarity
